Reaction: 1-16:0-2-lysophosphatidylcholine (MNXM1091649) + (9Z)-octadecenoate (MNXM1364393) = Phosphatidylcholine(16:0/18:1(9Z)) (MNXM1093721) + H2O (WATER)
Not balanced or not checked.

The same reaction in each source database:
- BiGG: H+ + Octadecenoate (n-C18:1) + 1-16:0-2-lysophosphatidylcholine = H2O H2O + Phosphatidylcholine(16:0/18:1(9Z))

Names: Phospholipase A2 (16:0/18:1(9Z)) (phosphatidylcholine)

Source identifiers: BiGG PLA2PC_PALM_OLE_c
MetaNetX MNXR160928
